MNXR171528: reaction in the MetaNetX namespace

Reaction: 1-tetradecanoyl-sn-glycero-3-phosphoethanolamine = ethanolamine + 1-tetradecanoyl-sn-glycero-2,3-cyclic phosphate
Mass and charge balanced.
Compounds:
- 1-tetradecanoyl-sn-glycero-3-phosphoethanolamine (MNXM1369092; chebi:84299), C19H40NO7P, charge 0, SMILES CCCCCCCCCCCCCC(=O)OC[C@@H](O)COP(=O)([O-])OCC[NH3+]
- ethanolamine (MNXM218; chebi:57603), C2H8NO, charge 1, SMILES [NH3+]CCO
- 1-tetradecanoyl-sn-glycero-2,3-cyclic phosphate (MNXM747390; chebi:143882), C17H32O6P, charge -1, SMILES CCCCCCCCCCCCCC(=O)OC[C@@H]1COP(=O)([O-])O1

The same reaction in each source database:
- Rhea 60608: 1-tetradecanoyl-sn-glycero-3-phosphoethanolamine = 1-tetradecanoyl-sn-glycero-2,3-cyclic phosphate + ethanolamine
